Equation: 3-hydroxy-4-methylanthranilate + ATP + H(+) = 3-hydroxy-4-methylanthranilyl-5'-AMP + diphosphate
Left side:
- 3-hydroxy-4-methylanthranilate: CHEBI:36558; formula C8H8NO3, charge -1; SMILES Cc1ccc(C(=O)[O-])c(N)c1O
- ATP [ATP(4−)]: CHEBI:30616; formula C10H12N5O13P3, charge -4; SMILES Nc1ncnc2c1ncn2[C@@H]1O[C@H](COP(=O)([O-])OP(=O)([O-])OP(=O)([O-])[O-])[C@@H](O)[C@H]1O
- H(+) [hydron]: CHEBI:15378; formula H, charge 1; SMILES [H+]
Right side:
- 3-hydroxy-4-methylanthranilyl-5'-AMP [2-amino-3-hydroxy-4-methylbenzoyl-AMP(1−)]: CHEBI:91232; formula C18H20N6O9P, charge -1; SMILES Cc1ccc(C(=O)OP(=O)([O-])OC[C@H]2O[C@@H](n3cnc4c(N)ncnc43)[C@H](O)[C@@H]2O)c(N)c1O
- diphosphate [diphosphate(3−)]: CHEBI:33019; formula HO7P2, charge -3; SMILES O=P([O-])([O-])OP(=O)([O-])O
Reaction SMILES (left to right): CC1=CC=C(C(=O)[O-])C(N)=C1O.NC1=NC=NC2=C1N=CN2[C@@H]1O[C@H](COP(=O)([O-])OP(=O)([O-])OP(=O)([O-])[O-])[C@@H](O)[C@H]1O.[H+]>>CC1=CC=C(C(=O)OP(=O)([O-])OC[C@H]2O[C@@H](N3C=NC4=C3N=CN=C4N)[C@H](O)[C@@H]2O)C(N)=C1O.O=P([O-])([O-])OP(=O)([O-])O
Status: approved, chemically balanced.

Enzymes curated in Swiss-Prot (2 proteins, 2 organisms):
- Streptomyces anulatus (Streptomyces chrysomallus): acmA (P80435; experimental; PMID:10212227, PMID:1318300)
- Streptosporangium sibiricum: sibE (C0LTL9; experimental; PMID:21612226)

Literature: PMID:10212227, PMID:21612226

Enzyme classification: EC 2.7.7.97, 3-hydroxy-4-methylanthranilate adenylyltransferase
Cross-references: MetaCyc RXN-17074; KEGG R11554
Rhea entry RHEA:24980.
